# conserved hypothetical protein (PA4454); also called yrbD

Organism: Pseudomonas aeruginosa PAO1
Location: Outer Membrane Vesicle